A drug

[Properties]
* Formula: C22H18Cl2FNO3
* Exact mass: 433.0648
* Mol weight: 434.28

[Efficacy]
* Insecticide (veterinary)

Name of this drug: Cyfluthrin (BAN)
KEGG drug D07761
Also called: Cylence (TN)

[Classification]
* Anatomical Therapeutic Chemical (ATC) classification > P ANTIPARASITIC PRODUCTS, INSECTICIDES AND REPELLENTS > P03 ECTOPARASITICIDES, INCL. SCABICIDES, INSECTICIDES AND REPELLENTS > P03B INSECTICIDES AND REPELLENTS > P03BA Pyrethrines > P03BA01 Cyfluthrin

[Comment]
* Pyrethroid (pyrethrin derivative)
* Same as: C10982
* ATC code: P03BA01

[Cross-references]
* CAS: 68359-37-5
* PubChem: 51092053
* ChEBI: 4034
* LigandBox: D07761
* J-GLOBAL: J18.756I
